Fagomine
KEGG compound C10144

Properties:
- Formula: C6H13NO3
- Exact mass: 147.0895
- Mol weight: 147.17

Classification:
- Phytochemical compounds > Alkaloids > Alkaloids derived from lysine > Piperidine alkaloids

Cross-references:
- CAS: 53185-12-9
- PubChem: 12330
- ChEBI: 4969
- KNApSAcK: C00002038
- J-GLOBAL: J265.072J
